# Gamma-glutamyltranspeptidase 2 (gene GGT2, UniProt P36268, HMDBP11747); also called GGT 2, Gamma-glutamyltransferase 2, Glutathione hydrolase 2

Organism: Homo sapiens
Specific function: Initiates extracellular glutathione (GSH) breakdown; catalyzes the transfer of the glutamyl moiety of glutathione to amino acids and dipeptide acceptors (By similarity).

## Reactions
A (5-L-glutamyl)-peptide + an amino acid = a peptide + a 5-L-glutamyl amino acid (experimental data)

## Pathways
Glutathione metabolism (map00480)

## Associated metabolites
Glutathione; Water; Cysteinylglycine; L-Glutamic acid

## Gene Ontology
Biological process: leukotriene biosynthetic process; glutathione biosynthetic process; xenobiotic metabolic process
Cellular component: anchored to external side of plasma membrane; integral to membrane
Molecular function: hydrolase activity; gamma-glutamyltransferase activity